Caption: (Ai-Av) In red: the rod bipolar (RB) pathway of mammalian retina. Rods make synapses onto RBs (Ai), which make synapses onto the AII. Signaling from AIIs to ON and OFF pathways is compartmentalized by the morphology of the AII, a bistratified cell with distinct neurites in the ON and OFF sublaminae of the inner plexiform layer (IPL). (Aii). Proximal (OFF-layer) dendrites provide glycinergic synapses (Aiii) onto the terminals of some OFF cone bipolar (CB) cells [primarily type 2 CBs; ()] and onto the dendrites of some OFF ganglion cells (GCs), including OFF α and δ GCs as well as suppressed-by-contrast GCs (; ; ). At their distal (ON-layer) dendrites, AIIs are coupled by electrical synapses to the terminals of ON CBs (Aiv) (particularly type 6 CBs presynaptic to ON α GCs); depolarization of AIIs drives excitatory transmission to GCs, including ON α GCs () (Av). Thus, the AII mediates so-called ‘cross-over’ inhibition, whereby one pathway (ON, in this case) suppresses the other (OFF) and thereby decorrelates their outputs (). (Bi-Bvi) In blue: rods are coupled electrically to cones by gap junctions (Bi), and cones make synapses onto ON and OFF CBs (Bii). Depolarization of the ON CB by the cone not only drives glutamatergic transmission to ON GCs (Biii), it also depolarizes AIIs via the electrical synapses (Biv) and thereby elicits glycinergic transmission to OFF GCs and perhaps OFF CBs (Bv). (Ci-Cii) In green: rods make direct chemical synapses onto some types of OFF CB (Ci), which in turn contact OFF GCs (Cii).
Paper: Connectomic analysis reveals an interneuron with an integral role in the retinal circuit for night vision. Silvia JH Park, et al. eLife. 2020;9:e56077. PMC7228767, Figure 1
Pathway figure: Mammalian retinal pathway for night vision
